# BAF complex 4

Organism: Homo sapiens

## Subunits
Actin, cytoplasmic 1 (ACTB, UniProt P60709). Actins are highly conserved proteins that are involved in various types of cell motility and are ubiquitously expressed in all eukaryotic cells.
Actin-like protein 6A (ACTL6A, UniProt O96019). Involved in transcriptional activation and repression of select genes by chromatin remodeling (alteration of DNA-nucleosome topology). Required for maximal ATPase activity of SMARCA4/BRG1/BAF190A and for association of the SMARCA4/BRG1/BAF190A containing remodeling complex BAF with chromatin/nuclear matrix. Belongs to the neural progenitors-specific chromatin remodeling complex (npBAF complex) and is required for the proliferation of neural progenitors. During neural development a switch from a stem/progenitor to a post-mitotic chromatin remodeling mechanism occurs as neurons exit the cell cycle and become committed to their adult state. The transition from proliferating neural stem/progenitor cells to post-mitotic neurons requires a switch in subunit composition of the npBAF and nBAF complexes. As neural progenitors exit mitosis and differentiate into neurons, npBAF complexes which contain ACTL6A/BAF53A and PHF10/BAF45A, are exchanged for homologous alternative ACTL6B/BAF53B and DPF1/BAF45B or DPF3/BAF45C subunits in neuron-specific complexes (nBAF). The npBAF complex is essential for the self-renewal/proliferative capacity of the multipotent neural stem cells. The nBAF complex along with CREST plays a role regulating the activity of genes essential for dendrite growth (By similarity). Component of the NuA4 histone acetyltransferase (HAT) complex which is involved in transcriptional activation of select genes principally by acetylation of nucleosomal histones H4 and H2A. This modification may both alter nucleosome - DNA interactions and promote interaction of the modified histones with other proteins which positively regulate transcription. This complex may be required for the activation of transcriptional programs associated with oncogene and proto-oncogene mediated growth induction, tumor suppressor mediated growth arrest and replicative senescence, apoptosis, and DNA repair. NuA4 may also play a direct role in DNA repair when recruited to sites of DNA damage. Putative core component of the chromatin remodeling INO80 complex which is involved in transcriptional regulation, DNA replication and probably DNA repair.
AT-rich interactive domain-containing protein 1A (ARID1A, UniProt O14497). Involved in transcriptional activation and repression of select genes by chromatin remodeling (alteration of DNA-nucleosome topology). Binds DNA non-specifically. Belongs to the neural progenitors-specific chromatin remodeling complex (npBAF complex) and the neuron-specific chromatin remodeling complex (nBAF complex). During neural development a switch from a stem/progenitor to a post-mitotic chromatin remodeling mechanism occurs as neurons exit the cell cycle and become committed to their adult state. The transition from proliferating neural stem/progenitor cells to post-mitotic neurons requires a switch in subunit composition of the npBAF and nBAF complexes. As neural progenitors exit mitosis and differentiate into neurons, npBAF complexes which contain ACTL6A/BAF53A and PHF10/BAF45A, are exchanged for homologous alternative ACTL6B/BAF53B and DPF1/BAF45B or DPF3/BAF45C subunits in neuron-specific complexes (nBAF). The npBAF complex is essential for the self-renewal/proliferative capacity of the multipotent neural stem cells. The nBAF complex along with CREST plays a role regulating the activity of genes essential for dendrite growth (By similarity).
Transcription activator BRG1 (SMARCA4, UniProt P51532), EC 3.6.4.-. Transcriptional coactivator cooperating with nuclear hormone receptors to potentiate transcriptional activation. Component of the CREST-BRG1 complex, a multiprotein complex that regulates promoter activation by orchestrating a calcium-dependent release of a repressor complex and a recruitment of an activator complex. In resting neurons, transcription of the c-FOS promoter is inhibited by BRG1-dependent recruitment of a phospho-RB1-HDAC repressor complex. Upon calcium influx, RB1 is dephosphorylated by calcineurin, which leads to release of the repressor complex. At the same time, there is increased recruitment of CREBBP to the promoter by a CREST-dependent mechanism, which leads to transcriptional activation. The CREST-BRG1 complex also binds to the NR2B promoter, and activity-dependent induction of NR2B expression involves a release of HDAC1 and recruitment of CREBBP. Belongs to the neural progenitors-specific chromatin remodeling complex (npBAF complex) and the neuron-specific chromatin remodeling complex (nBAF complex). During neural development a switch from a stem/progenitor to a post-mitotic chromatin remodeling mechanism occurs as neurons exit the cell cycle and become committed to their adult state. The transition from proliferating neural stem/progenitor cells to post-mitotic neurons requires a switch in subunit composition of the npBAF and nBAF complexes. As neural progenitors exit mitosis and differentiate into neurons, npBAF complexes which contain ACTL6A/BAF53A and PHF10/BAF45A, are exchanged for homologous alternative ACTL6B/BAF53B and DPF1/BAF45B or DPF3/BAF45C subunits in neuron-specific complexes (nBAF). The npBAF complex is essential for the self-renewal/proliferative capacity of the multipotent neural stem cells. The nBAF complex along with CREST plays a role regulating the activity of genes essential for dendrite growth. SMARCA4/BAF190A may promote neural stem cell self-renewal/proliferation by enhancing Notch-dependent proliferative signals, while concurrently making the neural stem cell insensitive to SHH-dependent differentiating cues (By similarity). Acts as a corepressor of ZEB1 to regulate E-cadherin transcription and is required for induction of epithelial-mesenchymal transition (EMT) by ZEB1.
SWI/SNF-related matrix-associated actin-dependent regulator of chromatin subfamily B member 1 (SMARCB1, UniProt Q12824). Core component of the BAF (hSWI/SNF) complex. This ATP-dependent chromatin-remodeling complex plays important roles in cell proliferation and differentiation, in cellular antiviral activities and inhibition of tumor formation. The BAF complex is able to create a stable, altered form of chromatin that constrains fewer negative supercoils than normal. This change in supercoiling would be due to the conversion of up to one-half of the nucleosomes on polynucleosomal arrays into asymmetric structures, termed altosomes, each composed of 2 histones octamers. Stimulates in vitro the remodeling activity of SMARCA4/BRG1/BAF190A. Involved in activation of CSF1 promoter. Belongs to the neural progenitors-specific chromatin remodeling complex (npBAF complex) and the neuron-specific chromatin remodeling complex (nBAF complex). During neural development a switch from a stem/progenitor to a post-mitotic chromatin remodeling mechanism occurs as neurons exit the cell cycle and become committed to their adult state. The transition from proliferating neural stem/progenitor cells to post-mitotic neurons requires a switch in subunit composition of the npBAF and nBAF complexes. As neural progenitors exit mitosis and differentiate into neurons, npBAF complexes which contain ACTL6A/BAF53A and PHF10/BAF45A, are exchanged for homologous alternative ACTL6B/BAF53B and DPF1/BAF45B or DPF3/BAF45C subunits in neuron-specific complexes (nBAF). The npBAF complex is essential for the self-renewal/proliferative capacity of the multipotent neural stem cells. The nBAF complex along with CREST plays a role regulating the activity of genes essential for dendrite growth (By similarity). Plays a key role in cell-cycle control and causes cell cycle arrest in G0/G1.
SWI/SNF complex subunit SMARCC1 (SMARCC1, UniProt Q92922). Involved in transcriptional activation and repression of select genes by chromatin remodeling (alteration of DNA-nucleosome topology). May stimulate the ATPase activity of the catalytic subunit of the complex. Belongs to the neural progenitors-specific chromatin remodeling complex (npBAF complex) and the neuron-specific chromatin remodeling complex (nBAF complex). During neural development a switch from a stem/progenitor to a post-mitotic chromatin remodeling mechanism occurs as neurons exit the cell cycle and become committed to their adult state. The transition from proliferating neural stem/progenitor cells to post-mitotic neurons requires a switch in subunit composition of the npBAF and nBAF complexes. As neural progenitors exit mitosis and differentiate into neurons, npBAF complexes which contain ACTL6A/BAF53A and PHF10/BAF45A, are exchanged for homologous alternative ACTL6B/BAF53B and DPF1/BAF45B or DPF3/BAF45C subunits in neuron-specific complexes (nBAF). The npBAF complex is essential for the self-renewal/proliferative capacity of the multipotent neural stem cells. The nBAF complex along with CREST plays a role regulating the activity of genes essential for dendrite growth (By similarity).
SWI/SNF complex subunit SMARCC2 (SMARCC2, UniProt Q8TAQ2). Involved in transcriptional activation and repression of select genes by chromatin remodeling (alteration of DNA-nucleosome topology). Can stimulate the ATPase activity of the catalytic subunit of these complexes. May be required for CoREST dependent repression of neuronal specific gene promoters in non-neuronal cells. Belongs to the neural progenitors-specific chromatin remodeling complex (npBAF complex) and the neuron-specific chromatin remodeling complex (nBAF complex). During neural development a switch from a stem/progenitor to a post-mitotic chromatin remodeling mechanism occurs as neurons exit the cell cycle and become committed to their adult state. The transition from proliferating neural stem/progenitor cells to post-mitotic neurons requires a switch in subunit composition of the npBAF and nBAF complexes. As neural progenitors exit mitosis and differentiate into neurons, npBAF complexes which contain ACTL6A/BAF53A and PHF10/BAF45A, are exchanged for homologous alternative ACTL6B/BAF53B and DPF1/BAF45B or DPF3/BAF45C subunits in neuron-specific complexes (nBAF). The npBAF complex is essential for the self-renewal/proliferative capacity of the multipotent neural stem cells. The nBAF complex along with CREST plays a role regulating the activity of genes essential for dendrite growth (By similarity).
SWI/SNF-related matrix-associated actin-dependent regulator of chromatin subfamily E member 1 (SMARCE1, UniProt Q969G3). Involved in transcriptional activation and repression of select genes by chromatin remodeling (alteration of DNA-nucleosome topology). Belongs to the neural progenitors-specific chromatin remodeling complex (npBAF complex) and the neuron-specific chromatin remodeling complex (nBAF complex). During neural development a switch from a stem/progenitor to a post-mitotic chromatin remodeling mechanism occurs as neurons exit the cell cycle and become committed to their adult state. The transition from proliferating neural stem/progenitor cells to post-mitotic neurons requires a switch in subunit composition of the npBAF and nBAF complexes. As neural progenitors exit mitosis and differentiate into neurons, npBAF complexes which contain ACTL6A/BAF53A and PHF10/BAF45A, are exchanged for homologous alternative ACTL6B/BAF53B and DPF1/BAF45B or DPF3/BAF45C subunits in neuron-specific complexes (nBAF). The npBAF complex is essential for the self-renewal/proliferative capacity of the multipotent neural stem cells. The nBAF complex along with CREST plays a role regulating the activity of genes essential for dendrite growth (By similarity). Required for the coactivation of estrogen responsive promoters by Swi/Snf complexes and the SRC/p160 family of histone acetyltransferases (HATs). Also specifically interacts with the CoREST corepressor resulting in repression of neuronal specific gene promoters in non-neuronal cells.
SWI/SNF-related matrix-associated actin-dependent regulator of chromatin subfamily D member 2 (SMARCD2, UniProt Q92925). Involved in transcriptional activation and repression of select genes by chromatin remodeling (alteration of DNA-nucleosome topology).